Organism: Mus musculus
Source: CORUM 5.0

Subunits:
H4c1
Msh2
Msh6

Complex: MutS-alpha-histone H4 complex